Relations of Homo sapiens CDK4 in HumanCyc, through Pathway Commons
Pathway Commons derived these pairs by rule from the database's reactions. Any PMIDs belong to those reactions, and may not test the pair.

CDK4 catalyses a step that follows the step catalysed by OGA [PMID 11788610].